Cefotaxime
Danio rerio, Comparative Toxicogenomics Database, MeSH D002439

Cefotaxime results in decreased expression of mRNA:
- adra2db, kcnj3a, nppa (PMID 29596928)

Cefotaxime results in increased expression of mRNA:
- hcn4l (PMID 29596928)

Effects on cell and tissue processes:
- Cefotaxime results in increased negative regulation of heart rate, in Heart (PMID 29596928)
- Cefotaxime results in decreased regulation of heart looping, in Heart (PMID 29596928)
